KCNQ1
Type: protein
Organism: Homo sapiens
Identifier: P51787
Protein name: Potassium voltage-gated channel subfamily KQT member 1

Curated causal relations that act on it:
- KCNE3 (Potassium voltage-gated channel subfamily E member 3) up-regulates the activity of KCNQ1 by binding.
  Evidence (PMID 21911611): Sexual dimorphism and oestrogen regulation of KCNE3 expression modulates the functional properties of KCNQ1 K⁺ channels The KCNQ1 potassium channel associates with various KCNE ancillary subunits that drastically affect channel gating and pharmacology. Co-assembly with KCNE3 produces a current with nearly instantaneous activation
- CAMK2D (Calcium/calmodulin-dependent protein kinase type II subunit delta) down-regulates the activity of KCNQ1 by phosphorylation at Ser484 (PHFMRTNsFAEDLDL).
  Evidence (PMID 29410121): CaMKII regulates KCNQ1 at S484 during sustained β-AR stimulation to inhibit IKs. The ability of CaMKII to inhibit IKs may contribute to arrhythmogenicity during HF.